Reaction: (1R,2S,3S,4S,5S,8R,9R,12R)-5-Hydroxy-8-(hydroxymethyl)-4-methyl-13-methylidenetetracyclo[10.2.1.01,9.03,8]pentadecane-2,4-dicarboxylic acid (MNXM3993) = gibberellin A15 (MNXM739776)
Not balanced or not checked.
Compounds:
- (1R,2S,3S,4S,5S,8R,9R,12R)-5-Hydroxy-8-(hydroxymethyl)-4-methyl-13-methylidenetetracyclo[10.2.1.01,9.03,8]pentadecane-2,4-dicarboxylic acid (MNXM3993; chebi:182499), C20H28O6, charge 0, SMILES C=C1C[C@]23C[C@H]1CC[C@H]2[C@]1(CO)CC[C@H](O)[C@@](C)(C(=O)O)[C@H]1[C@@H]3C(=O)O
- gibberellin A15 (MNXM739776; chebi:143956), C20H26O5, charge -2, SMILES C=C1C[C@]23C[C@H]1CC[C@H]2[C@]1(CO)CCC[C@@](C)(C(=O)[O-])[C@H]1[C@@H]3C(=O)[O-]

The same reaction in each source database:
- KEGG: Gibberellin A15 open lactone <=> Gibberellin A37 open lactone
- ModelSEED: Gibberellin A15 open lactone = Gibberellin A37 open lactone

Names: R06334

Source identifiers: KEGG R06334, ModelSEED rxn04207
MetaNetX MNXR143570
